# magnesium and cobalt exporter, CNNM family
KEGG ortholog K03699
Symbol: tlyC

Functional classification
KEGG Orthology (KO) > Brite Hierarchies > Protein families: signaling and cellular processes > Transporters
KEGG Orthology (KO) > Brite Hierarchies > Protein families: signaling and cellular processes > Bacterial toxins
Transporters > Other transporters > Pores ion channels
Bacterial toxins > Type II toxins: Membrane damaging toxins > Pore-forming toxins, Other

Genes in model organisms
Escherichia coli K-12 MG1655: paeA, yfjD
Bacillus subtilis subsp. subtilis 168: yhdP, yhdT, yqhB, yrkA, yugS
Mycobacterium tuberculosis H37Rv: Rv1841c, Rv1842c, Rv2366c
Pseudomonas aeruginosa PAO1: PA3748, PA5362
Synechocystis sp. PCC 6803: sll0260, sll1254

Cross-references
COG: COG1253
TC: 1.A.112.2

References
Salamaszynska-Guz A and Klimuszko D. Functional analysis of the Campylobacter jejuni cj0183 and cj0588 genes. Curr Microbiol 56:592-6 (2008) doi:10.1007/s00284-008-9130-z
Armitano J et al. An Essential Factor for High Mg(2+) Tolerance of Staphylococcus aureus. Front Microbiol 7:1888 (2016) doi:10.3389/fmicb.2016.01888
